Biosynthesis of secondary metabolites (part 1 of 2)
Source: KEGG, through Pathway Commons. Organism: Saccharomyces cerevisiae.
Genes (25): ADH1, ADH7, ARG1, ARG2, BAT1, BTS1, COQ2, COQ3, COQ5, COQ6, COX10, COX15, FBP1, GAD1, HMG1, IDH2, IDI1, IMD3, LEU1, MDH1, PCK1, PGM1, POT1, TRP1, TRP3
Small molecules (238):  2-Oxo-3-hydroxyisovalerate;  Nonaprenyl-4-hydroxybenzoate; (2S)-2-hydroxy-2-methyl-3-oxobutanoic acid; (2S)-2-isopropyl-3-oxosuccinic acid; (3S)-3-hydroxy-3-methylglutaryl-CoA; (4-hydroxyphenyl)pyruvic acid; (6R)-5,10-methylenetetrahydrofolic acid; (6S)-5,6,7,8-tetrahydrofolic acid; (N(omega)-L-arginino)succinic acid; (R)-3-Hydroxy-3-methyl-2-oxopentanoate; (R)-5-diphosphomevalonic acid; (R)-mevalonic acid; (R)-pantothenic acid; (S)-2,3-epoxysqualene; (S)-2-methylbutanoyl-CoA; (S)-malic acid; 1,4-benzoquinone; 1-(2-carboxyphenylamino)-1-deoxy-D-ribulose 5-phosphate; 1-(5-phospho-beta-D-ribosyl)-5'-AMP; 1-(5-phospho-beta-D-ribosyl)-5-[(5-phospho-beta-D-ribosylamino)methylideneamino]imidazole-4-carboxamide; 1-(5-phospho-beta-D-ribosyl)-ATP; 1-deoxy-1-iminoerythritol 4-phosphate; 10-formyltetrahydrofolic acid; 1D-myo-inositol 3-phosphate; 2-(1-hydroxyethyl)thiamine diphosphate; 2-Dehydropantoate; 2-Methyl-1-hydroxybutyl-ThPP; 2-Polyprenyl-3-methyl-5-hydroxy-6-methoxy-1,4-benzoquinone; 2-Polyprenyl-3-methyl-6-methoxy-1,4-benzoquinone; 2-Polyprenyl-6-methoxy-1,4-benzoquinone; 2-Polyprenyl-6-methoxyphenol; 2-formamido-N(1)-(5-phospho-D-ribosyl)acetamidine; 2-hexaprenyl-5-hydroxy-6-methoxy-3-methyl-1,4-benzoquinone; 2-hexaprenyl-6-methoxy-1,4-benzoquinone; 2-hexaprenyl-6-methoxy-3-methyl-1,4-benzoquinone; 2-hexaprenyl-6-methoxyphenol; 2-isopropylmaleic acid; 2-oxobutanoic acid; 2-oxoglutaric acid; 2-trans,6-trans,10-trans-geranylgeranyl diphosphate; 2-trans,6-trans-farnesyl diphosphate; 3,4-dihydroxy-5-polyprenylbenzoate; 3-Dehydroquinate; 3-Dehydroshikimate; 3-Isopropylmalate; 3-Polyprenyl-4-hydroxy-5-methoxybenzoate; 3-hexaprenyl-4,5-dihydroxybenzoic acid; 3-hexaprenyl-4-hydroxy-5-methoxybenzoic acid; 3-hydroxypyruvic acid; 3-methyl-2-oxobutanoic acid; 3-methylbut-2-enoyl-CoA; 3-phospho-D-glyceroyl dihydrogen phosphate; 4-hydroxybenzoic acid; 4-methyl-2-oxopentanoic acid; 4-phospho-L-aspartic acid; 4alpha-Methylfecosterol; 4alpha-methyl-5alpha-ergosta-8,14,24(28)-trien-3beta-ol; 5'-deoxyadenosine; 5'-xanthylic acid; 5-Methyl-3-oxo-4-hexenoyl-CoA; 5-Methylhex-4-enoyl-CoA; 5-[(5-phospho-1-deoxy-D-ribulos-1-ylimino)methylamino]-1-(5-phospho-beta-D-ribosyl)imidazole-4-carboxamide; 5-amino-1-(5-phospho-D-ribosyl)imidazole-4-carboxylic acid; 5-amino-1-(5-phospho-beta-D-ribosyl)imidazole; 5-aminolevulinic acid; 5-formamido-1-(5-phospho-D-ribosyl)imidazole-4-carboxamide; 5-hydroxy-6-methoxy-3-methyl-2-octaprenyl-1,4-benzoquinone; 5-methyltetrahydrofolic acid; 5-methyltetrahydropteroyltri-L-glutamic acid; 5-phospho-beta-D-ribosylamine; 6-O-phosphono-D-glucono-1,5-lactone; 6-phospho-D-gluconic acid; 7-methyl-3-oxooct-6-enoyl-CoA; 7-phospho-2-dehydro-3-deoxy-D-arabino-heptonic acid; 9H-xanthine; ADP; AICA ribonucleotide; ATP; Aminofructose 6-phosphate; C00441; C00671; C03912; C04272; C04302; C05848; C06006; C06007; Cytochrome cL; D-Mannose 1-phosphate; D-Mannose 6-phosphate; D-erythro-1-(imidazol-4-yl)glycerol 3-phosphate; D-erythrose 4-phosphate; D-gluconic acid; D-glucopyranose 6-phosphate; D-glyceraldehyde 3-phosphate; D-ribulose 5-phosphate; D-xylulose 5-phosphate; Enzyme N6-(dihydrolipoyl)lysine; Enzyme N6-(lipoyl)lysine; GDP-alpha-D-mannose; Glu-tRNA(Glu); Glucose; Heme; IDP; IMP; ITP; Indoleglycerol phosphate; L-2-Aminoadipate; L-alanine; L-allysine; L-arginine; L-asparagine; L-aspartic acid; L-citrulline; L-cystathionine; L-glutamic 5-semialdehyde; L-glutamic acid; L-glutamine; L-histidinal; L-histidine; L-histidinol; L-histidinol phosphate; L-homocysteine; L-homoserine; L-isoleucine; L-leucine; L-lysine; L-methionine; L-ornithine; L-phenylalanine; L-proline; L-saccharopine; L-serine; L-threonine; L-tryptophan; L-tyrosine; L-valine; N(1)-(5-phospho-D-ribosyl)glycinamide; N(2)-acetyl-L-ornithine; N-(N-formylglycyl)-5-O-phosphono-beta-D-ribofuranosylamine; N-Acetyl-L-glutamate; N-acetyl-L-gamma-glutamyl phosphate; Neuberg ester; Pantoate; Prephenate; Reduced cytochrome cL; Ribose 5-phosphate; S-adenosyl-L-homocysteine; S-adenosyl-L-methionine; SAICAR; Xanthine; [Dihydrolipoyllysine-residue (2-methylpropanoyl)transferase] S-(2-methylbutanoyl)dihydrolipoyllysine; [Dihydrolipoyllysine-residue acetyltransferase] S-acetyldihydrolipoyllysine; [Dihydrolipoyllysine-residue succinyltransferase] S-succinyldihydrolipoyllysine; acceptor; acetaldehyde; acetic acid; acetyl-CoA; adenosine 5'-monophosphate; all-trans-decaprenyl diphosphate; all-trans-hexaprenyl diphosphate; all-trans-nonaprenyl diphosphate; all-trans-polyprenyl diphosphate; alpha-D-glucose; alpha-D-glucose 1-phosphate; alpha-D-glucose 6-phosphate; alpha-D-ribose 1-phosphate; alpha-Isopropylmalate; ammonia; anthranilic acid; beta-D-fructofuranose 1,6-bisphosphate; beta-D-fructofuranose 6-phosphate; beta-D-glucose; beta-D-glucose 6-phosphate; beta-alanine; carbamoyl phosphate; carbon dioxide; chorismic acid; citric acid; coenzyme A; coproporphyrinogen III; dehydrodolichyl diphosphate; dihydroxyacetone phosphate; diphosphoric acid; ethanol; ferricytochrome c; ferrocytochrome c; ferroheme a; formic acid; fumaric acid; glycine; glyoxylic acid; heme o; hydrogen donor; hydrogen peroxide; hydroquinone; iron(2+); isocitric acid; isopentenyl diphosphate; keto-D-fructose 1,6-bisphosphate; keto-phenylpyruvic acid; lanosterol; myo-inositol; obtusifoliol; oxaloacetic acid; oxalosuccinic acid; perillic acid; perillyl aldehyde; phosphoenolpyruvic acid; phosphoric acid; porphobilinogen; precorrin-2; prenyl diphosphate; presqualene diphosphate; preuroporphyrinogen; protoporphyrin; protoporphyrinogen; putrescine; pyrroloquinoline quinol; pyrroloquinoline quinone; pyruvic acid; sedoheptulose 7-phosphate; shikimic acid; sirohydrochlorin; squalene; succinic acid; succinyl-CoA; tRNA containing 6-isopentenyladenosine; tRNA(Glu); tetrahydropteroyltri-L-glutamic acid; thiamine(1+) diphosphate; transfer RNA; ubiquinone-6; ubiquinone-8; ubiquinones; urea; uroporphyrinogen III; xanthosine
These relations were computed from reaction records, so a cited paper may support only one of the underlying steps.

Binary relations derived from the pathway's reactions:
- ADH1 catalyses a step that precedes the step catalysed by ADH7.
- ADH7 catalyses a step that precedes the step catalysed by ADH1.
- ARG1 catalyses a step that precedes the step catalysed by FBP1, GAD1.
- ARG2 catalyses a step that precedes the step catalysed by GAD1, HMG1, POT1, TRP3.
- BTS1 catalyses a step that precedes the step catalysed by COX10, IDI1.
- Each of COQ3, COQ6 catalyses a step that precedes the step catalysed by COQ5.
- COQ5 catalyses a step that precedes the step catalysed by COQ3, COQ6.
- COX10 catalyses a step that precedes the step catalysed by BTS1; COX15 [PMID 8078902, 9177788, 9878253, 12474143, 15235026, 15863660].
- COX15 catalyses a step that precedes the step catalysed by COX10.
- BAT1 catalyses a step that precedes the step catalysed by ARG2, GAD1, TRP3.
- FBP1 catalyses a step that precedes the step catalysed by ARG1.
- GAD1 catalyses a step that precedes the step catalysed by ARG2, TRP3.
- HMG1 catalyses a step that precedes the step catalysed by ARG2, POT1.
- IDH2 catalyses a step that precedes the step catalysed by BAT1 [PMID 9165094, 11264579, 12269802, 14555658, 16737955, 17432878 and 1 more].
- IDI1 catalyses a step that precedes the step catalysed by BTS1 [PMID 8806705, 9741684, 10026212, 16684881].
- MDH1 catalyses a step that precedes the step catalysed by PCK1.
- PCK1 catalyses a step that precedes the step catalysed by MDH1.
- POT1 catalyses a step that precedes the step catalysed by ARG2, HMG1.
- TRP1 catalyses a step that precedes the step catalysed by TRP3.
- TRP3 catalyses a step that precedes the step catalysed by ARG2, BAT1, GAD1, TRP1.
- Each of 2-hexaprenyl-6-methoxyphenol, 2-Polyprenyl-6-methoxyphenol is consumed under control of COQ6.
- Each of alpha-Isopropylmalate, 2-isopropylmaleic acid, 3-Isopropylmalate is consumed under control of LEU1.
- Each of acetaldehyde, ethanol is consumed under control of ADH1, ADH7.
- coenzyme A is consumed under control of ARG2, HMG1; POT1 [PMID 1679347, 8656081, 11734571].
- acetyl-CoA is consumed under control of ARG2, POT1.
- S-adenosyl-L-methionine is consumed under control of COQ3 [PMID 10777520]; COQ5 [PMID 9083049].
- (3S)-3-hydroxy-3-methylglutaryl-CoA is consumed under control of HMG1 [PMID 1967820, 10698924].
- Each of 3-methylbut-2-enoyl-CoA, 7-methyl-3-oxooct-6-enoyl-CoA, 5-Methylhex-4-enoyl-CoA, 5-Methyl-3-oxo-4-hexenoyl-CoA is consumed under control of POT1.
- Each of L-leucine, C00671, L-valine, 3-methyl-2-oxobutanoic acid, L-alanine, L-isoleucine, 4-methyl-2-oxopentanoic acid is consumed under control of BAT1.
- 5'-xanthylic acid is consumed under control of IMD3.
- Each of (N(omega)-L-arginino)succinic acid, L-citrulline is consumed under control of ARG1.
- Each of Neuberg ester, beta-D-fructofuranose 6-phosphate, beta-D-fructofuranose 1,6-bisphosphate is consumed under control of FBP1.
- Each of ferricytochrome c, ferrocytochrome c, Cytochrome cL, Reduced cytochrome cL is consumed under control of ADH1.
- L-glutamic acid is consumed under control of ARG2, TRP3.
- adenosine 5'-monophosphate is consumed under control of ARG1, FBP1.
- Each of ITP, IDP, phosphoenolpyruvic acid is consumed under control of PCK1.
- prenyl diphosphate is consumed under control of IDI1.
- Each of ammonia, pyruvic acid is consumed under control of BAT1, TRP3.
- Each of  Nonaprenyl-4-hydroxybenzoate, all-trans-hexaprenyl diphosphate, all-trans-nonaprenyl diphosphate, C05848, all-trans-polyprenyl diphosphate is consumed under control of COQ2.
- Each of ubiquinones, 3-hexaprenyl-4-hydroxy-5-methoxybenzoic acid, 3-hexaprenyl-4,5-dihydroxybenzoic acid, 5-hydroxy-6-methoxy-3-methyl-2-octaprenyl-1,4-benzoquinone, 2-hexaprenyl-5-hydroxy-6-methoxy-3-methyl-1,4-benzoquinone, ubiquinone-6, ubiquinone-8, 3,4-dihydroxy-5-polyprenylbenzoate, 3-Polyprenyl-4-hydroxy-5-methoxybenzoate, 2-Polyprenyl-3-methyl-5-hydroxy-6-methoxy-1,4-benzoquinone is consumed under control of COQ3.
- isopentenyl diphosphate is consumed under control of BTS1 [PMID 9741684, 10026212, 16684881]; IDI1 [PMID 8806705].
- S-adenosyl-L-homocysteine is consumed under control of COQ3, COQ5.
- L-aspartic acid is consumed under control of ARG1, GAD1.
- IMP is consumed under control of IMD3 [PMID 7903306].
- Each of chorismic acid, L-glutamine, Indoleglycerol phosphate, anthranilic acid is consumed under control of TRP3.
- 2-trans,6-trans-farnesyl diphosphate is consumed under control of BTS1; COX10 [PMID 8078902, 9177788].
- N-Acetyl-L-glutamate is consumed under control of ARG2.
- Heme is consumed under control of COX10 [PMID 8078902, 9177788].
- Each of alpha-D-glucose 6-phosphate, alpha-D-glucose 1-phosphate, D-glucopyranose 6-phosphate is consumed under control of PGM1.
- (R)-mevalonic acid is consumed under control of HMG1.
- heme o is consumed under control of COX10; COX15 [PMID 9878253, 12474143, 15235026, 15863660].
- Each of 2-hexaprenyl-6-methoxy-1,4-benzoquinone, 2-Polyprenyl-6-methoxy-1,4-benzoquinone is consumed under control of COQ5, COQ6.
- Each of 2-hexaprenyl-6-methoxy-3-methyl-1,4-benzoquinone, 2-Polyprenyl-3-methyl-6-methoxy-1,4-benzoquinone is consumed under control of COQ5.
- 1-(2-carboxyphenylamino)-1-deoxy-D-ribulose 5-phosphate is consumed under control of TRP1, TRP3.
- oxaloacetic acid is consumed under control of MDH1, PCK1.
- Each of 4-hydroxybenzoic acid, all-trans-decaprenyl diphosphate is consumed under control of COQ2 [PMID 15153069, 17916383].
- (S)-malic acid is consumed under control of MDH1 [PMID 9792106, 16740313].
- isocitric acid is consumed under control of IDH2.
- 2-oxoglutaric acid is consumed under control of BAT1 [PMID 9165094, 11264579, 12269802, 16141215]; IDH2.
- ferroheme a is consumed under control of COX15.
- 2-trans,6-trans,10-trans-geranylgeranyl diphosphate is consumed under control of BTS1.
- C04302 is consumed under control of TRP1.
- Each of 2-hexaprenyl-6-methoxyphenol, 2-Polyprenyl-6-methoxyphenol is used to produce 2-Polyprenyl-6-methoxy-1,4-benzoquinone, 2-hexaprenyl-6-methoxy-1,4-benzoquinone.
- 2-Dehydropantoate is used to produce (6R)-5,10-methylenetetrahydrofolic acid, 3-methyl-2-oxobutanoic acid.
- alpha-Isopropylmalate is used to produce 2-isopropylmaleic acid.
-  2-Oxo-3-hydroxyisovalerate is used to produce (2S)-2-hydroxy-2-methyl-3-oxobutanoic acid, C04272.
- C00441 is used to produce L-homoserine.
- 5-amino-1-(5-phospho-beta-D-ribosyl)imidazole is used to produce 2-formamido-N(1)-(5-phospho-D-ribosyl)acetamidine, 5-amino-1-(5-phospho-D-ribosyl)imidazole-4-carboxylic acid, ATP.
- (2S)-2-isopropyl-3-oxosuccinic acid is used to produce 3-Isopropylmalate.
- Each of Pantoate, beta-alanine is used to produce (R)-pantothenic acid, adenosine 5'-monophosphate.
- acceptor is used to produce fumaric acid, hydrogen donor.
- acetaldehyde is used to produce acetic acid [PMID 224930, 10631996]; Cytochrome cL, ethanol, ferricytochrome c.
- coenzyme A is used to produce acetyl-CoA [PMID 1371749, 1679347, 2188967, 3709573, 8656081, 10679936 and 14 more]; succinyl-CoA [PMID 2188967, 9727038, 11752427, 15946682]; (3S)-3-hydroxy-3-methylglutaryl-CoA, (S)-2-methylbutanoyl-CoA, 3-methylbut-2-enoyl-CoA, 5-Methylhex-4-enoyl-CoA, Enzyme N6-(dihydrolipoyl)lysine, IDP, L-glutamic acid; adenosine 5'-monophosphate [PMID 5862532, 7061494, 10198260, 10434065, 10479480, 10548543 and 17 more]; oxaloacetic acid [PMID 1371749, 23932781, 24286864].
- acetyl-CoA is used to produce coenzyme A [PMID 1339386, 2351134, 3709573, 4721607, 7911016, 7913309 and 46 more]; acetic acid [PMID 10092594, 16756494]; 5-Methyl-3-oxo-4-hexenoyl-CoA, 7-methyl-3-oxooct-6-enoyl-CoA, ATP, N-Acetyl-L-glutamate, [Dihydrolipoyllysine-residue acetyltransferase] S-acetyldihydrolipoyllysine; N-Acetyl-L-glutamate [PMID 12459178, 15050968]; citric acid [PMID 9792662, 9809442].
- acetic acid is used to produce N(2)-acetyl-L-ornithine, acetaldehyde, citric acid; acetyl-CoA, adenosine 5'-monophosphate [PMID 10843999].
- succinyl-CoA is used to produce coenzyme A [PMID 1939222, 9765290, 9765291, 10727444, 13181903, 15234968 and 3 more]; ATP [PMID 9765290, 9765291, 10727444, 13181903, 15234968, 15877282]; succinic acid [PMID 9765290, 9765291, 10727444, 13181903, 15234968, 15877282 and 1 more]; ITP, [Dihydrolipoyllysine-residue succinyltransferase] S-succinyldihydrolipoyllysine.
- S-adenosyl-L-methionine is used to produce 2-Polyprenyl-3-methyl-6-methoxy-1,4-benzoquinone, 2-hexaprenyl-6-methoxy-3-methyl-1,4-benzoquinone, 3-Polyprenyl-4-hydroxy-5-methoxybenzoate, 3-hexaprenyl-4-hydroxy-5-methoxybenzoic acid, L-methionine, precorrin-2, protoporphyrinogen, ubiquinone-6, ubiquinone-8, ubiquinones; S-adenosyl-L-homocysteine [PMID 1508200, 2686980, 3057511, 3346227, 7989373, 8674114 and 124 more]; 5'-deoxyadenosine [PMID 11389890, 16642040, 17150819, 22152680].
- perillyl aldehyde is used to produce perillic acid.
- glycine is used to produce L-serine, N(1)-(5-phospho-D-ribosyl)glycinamide, glyoxylic acid.
- protoporphyrin is used to produce protoporphyrinogen; Heme [PMID 3327432, 11175906].
- protoporphyrinogen is used to produce S-adenosyl-L-methionine, coproporphyrinogen III; hydrogen peroxide, protoporphyrin [PMID 8771201].
- uroporphyrinogen III is used to produce coproporphyrinogen III [PMID 6822570, 8644733, 9564029]; S-adenosyl-L-homocysteine, precorrin-2, preuroporphyrinogen.
- coproporphyrinogen III is used to produce protoporphyrinogen [PMID 666752, 16176984, 16258391]; 5'-deoxyadenosine, L-methionine, uroporphyrinogen III.
- squalene is used to produce (S)-2,3-epoxysqualene [PMID 10666321]; presqualene diphosphate.
- (S)-2,3-epoxysqualene is used to produce squalene; lanosterol [PMID 5918048, 8593458, 14766201].
- presqualene diphosphate is used to produce squalene [PMID 10896663]; 2-trans,6-trans-farnesyl diphosphate.
- (3S)-3-hydroxy-3-methylglutaryl-CoA is used to produce (R)-mevalonic acid, coenzyme A [PMID 1967820, 10698924].
- 3-methylbut-2-enoyl-CoA is used to produce 5-Methyl-3-oxo-4-hexenoyl-CoA, coenzyme A.
- L-leucine is used to produce 4-methyl-2-oxopentanoic acid, L-glutamic acid, ammonia.
- C00671 is used to produce 2-Methyl-1-hydroxybutyl-ThPP, C06007, L-isoleucine.
- (6S)-5,6,7,8-tetrahydrofolic acid is used to produce 10-formyltetrahydrofolic acid [PMID 12937168, 16171773, 19948730]; (6R)-5,10-methylenetetrahydrofolic acid, 3-methyl-2-oxobutanoic acid, 5-methyltetrahydrofolic acid, AICA ribonucleotide, L-homocysteine, N(1)-(5-phospho-D-ribosyl)glycinamide.
- 10-formyltetrahydrofolic acid is used to produce (6S)-5,6,7,8-tetrahydrofolic acid [PMID 2147474, 8567683, 11096114, 11381136, 12450384, 12937168 and 3 more]; 5-formamido-1-(5-phospho-D-ribosyl)imidazole-4-carboxamide [PMID 8567683, 11096114, 18388293]; N-(N-formylglycyl)-5-O-phosphono-beta-D-ribofuranosylamine.
- 5-methyltetrahydrofolic acid is used to produce (6S)-5,6,7,8-tetrahydrofolic acid, L-methionine.
- 5'-xanthylic acid is used to produce IMP.
- (N(omega)-L-arginino)succinic acid is used to produce ATP, L-arginine, L-aspartic acid, L-citrulline, fumaric acid.
- C04272 is used to produce  2-Oxo-3-hydroxyisovalerate, 3-methyl-2-oxobutanoic acid.
- L-homoserine is used to produce C00441.
- sedoheptulose 7-phosphate is used to produce Aminofructose 6-phosphate, D-erythrose 4-phosphate, D-xylulose 5-phosphate, Ribose 5-phosphate, beta-D-fructofuranose 6-phosphate.
- L-ornithine is used to produce L-arginine, L-glutamic acid, N(2)-acetyl-L-ornithine, putrescine; L-citrulline [PMID 6372096, 11237854]; L-glutamic 5-semialdehyde [PMID 1737786, 6819292, 9514741].
- succinic acid is used to produce IDP, fumaric acid, hydrogen donor, hydroquinone, succinyl-CoA.
- GDP-alpha-D-mannose is used to produce D-Mannose 1-phosphate.
- 4-phospho-L-aspartic acid is used to produce ATP, L-aspartic acid.
- (R)-5-diphosphomevalonic acid is used to produce isopentenyl diphosphate [PMID 8626466].
- beta-D-glucose is used to produce adenosine 5'-monophosphate, alpha-D-glucose, beta-D-glucose 6-phosphate.
- Neuberg ester is used to produce keto-D-fructose 1,6-bisphosphate [PMID 2960695, 6444721, 6451249, 7825568, 8117307]; beta-D-fructofuranose 1,6-bisphosphate.
- ferricytochrome c is used to produce acetaldehyde, ferrocytochrome c.
- (4-hydroxyphenyl)pyruvic acid is used to produce L-tyrosine, Prephenate, pyruvic acid.
- 3-phospho-D-glyceroyl dihydrogen phosphate is used to produce D-glyceraldehyde 3-phosphate [PMID 183598, 3170585, 7144574, 10714828].
- L-glutamic acid is used to produce 2-oxoglutaric acid, ATP, Glu-tRNA(Glu), L-glutamine, L-ornithine, L-saccharopine, N-(N-formylglycyl)-5-O-phosphono-beta-D-ribofuranosylamine, N-Acetyl-L-glutamate, adenosine 5'-monophosphate, chorismic acid, coenzyme A.
- adenosine 5'-monophosphate is used to produce ATP, L-aspartic acid, L-citrulline, L-glutamic acid, acetic acid, alpha-D-glucose, ammonia, beta-D-fructofuranose 6-phosphate, beta-D-glucose, coenzyme A, tRNA(Glu).
- ITP is used to produce phosphoenolpyruvic acid, succinyl-CoA; IDP [PMID 8995405, 9364474, 10510450, 11929769, 12694193, 12888562].
- prenyl diphosphate is used to produce isopentenyl diphosphate, tRNA containing 6-isopentenyladenosine.
- beta-D-fructofuranose 6-phosphate is used to produce D-Mannose 6-phosphate, D-erythrose 4-phosphate, D-glyceraldehyde 3-phosphate, D-xylulose 5-phosphate, adenosine 5'-monophosphate, beta-D-fructofuranose 1,6-bisphosphate, keto-D-fructose 1,6-bisphosphate, sedoheptulose 7-phosphate.
- dihydroxyacetone phosphate is used to produce beta-D-fructofuranose 1,6-bisphosphate.
- Each of shikimic acid, pyrroloquinoline quinone is used to produce 3-Dehydroshikimate, pyrroloquinoline quinol.
- ammonia is used to produce L-asparagine, L-cystathionine, L-isoleucine, L-leucine, L-phenylalanine, L-threonine, L-valine, adenosine 5'-monophosphate, anthranilic acid, porphobilinogen, pyruvic acid.
-  Nonaprenyl-4-hydroxybenzoate is used to produce 4-hydroxybenzoic acid, all-trans-decaprenyl diphosphate, all-trans-hexaprenyl diphosphate, all-trans-nonaprenyl diphosphate, all-trans-polyprenyl diphosphate.
- urea is used to produce L-arginine.
- ethanol is used to produce acetaldehyde [PMID 9982, 270680, 427099, 1755855, 1985938, 4504607 and 5 more]; Reduced cytochrome cL, ferrocytochrome c.
- hydrogen peroxide is used to produce protoporphyrinogen.
- L-histidinol is used to produce L-histidinal.
- Each of alpha-D-ribose 1-phosphate, 9H-xanthine, Xanthine is used to produce xanthosine.
- D-xylulose 5-phosphate is used to produce D-glyceraldehyde 3-phosphate, beta-D-fructofuranose 6-phosphate, sedoheptulose 7-phosphate.
- L-citrulline is used to produce (N(omega)-L-arginino)succinic acid, L-ornithine, adenosine 5'-monophosphate, carbamoyl phosphate.
- ubiquinones is used to produce 2-Polyprenyl-3-methyl-5-hydroxy-6-methoxy-1,4-benzoquinone, 5-hydroxy-6-methoxy-3-methyl-2-octaprenyl-1,4-benzoquinone, S-adenosyl-L-methionine.
- L-valine is used to produce 3-methyl-2-oxobutanoic acid, L-alanine, ammonia.
- L-arginine is used to produce (N(omega)-L-arginino)succinic acid, L-ornithine, urea.
- 1,4-benzoquinone is used to produce C03912, fumaric acid, hydroquinone.
- lanosterol is used to produce (S)-2,3-epoxysqualene.
- 3-methyl-2-oxobutanoic acid is used to produce (6S)-5,6,7,8-tetrahydrofolic acid, 2-Dehydropantoate, C04272, L-valine, pyruvic acid.
- N(2)-acetyl-L-ornithine is used to produce L-ornithine, acetic acid.
- isopentenyl diphosphate is used to produce (R)-5-diphosphomevalonic acid, 2-trans,6-trans,10-trans-geranylgeranyl diphosphate, ATP, all-trans-hexaprenyl diphosphate, dehydrodolichyl diphosphate; prenyl diphosphate [PMID 8806705].
- L-methionine is used to produce 5-methyltetrahydrofolic acid, 5-methyltetrahydropteroyltri-L-glutamic acid, L-homocysteine, S-adenosyl-L-methionine, coproporphyrinogen III.
- preuroporphyrinogen is used to produce uroporphyrinogen III [PMID 3805019, 7592565]; porphobilinogen.
- Prephenate is used to produce (4-hydroxyphenyl)pyruvic acid.
- S-adenosyl-L-homocysteine is used to produce 2-Polyprenyl-3-methyl-5-hydroxy-6-methoxy-1,4-benzoquinone, 2-Polyprenyl-6-methoxy-1,4-benzoquinone, 2-hexaprenyl-5-hydroxy-6-methoxy-3-methyl-1,4-benzoquinone, 2-hexaprenyl-6-methoxy-1,4-benzoquinone, 3,4-dihydroxy-5-polyprenylbenzoate, 3-hexaprenyl-4,5-dihydroxybenzoic acid, 5-hydroxy-6-methoxy-3-methyl-2-octaprenyl-1,4-benzoquinone, L-homocysteine, S-adenosyl-L-methionine, uroporphyrinogen III.
- L-tryptophan is used to produce Indoleglycerol phosphate, L-serine.
- Each of 3-hexaprenyl-4-hydroxy-5-methoxybenzoic acid, 3-Polyprenyl-4-hydroxy-5-methoxybenzoate is used to produce 3,4-dihydroxy-5-polyprenylbenzoate, 3-hexaprenyl-4,5-dihydroxybenzoic acid, S-adenosyl-L-methionine.
- tRNA containing 6-isopentenyladenosine is used to produce prenyl diphosphate, transfer RNA.
- L-threonine is used to produce 2-oxobutanoic acid, ammonia.
- N-acetyl-L-gamma-glutamyl phosphate is used to produce ATP, N-Acetyl-L-glutamate.
- glyoxylic acid is used to produce 3-hydroxypyruvic acid, glycine.
- L-saccharopine is used to produce 2-oxoglutaric acid, L-glutamic acid, L-lysine; L-allysine [PMID 6434529, 10775527].
- ferrocytochrome c is used to produce ethanol, ferricytochrome c.
- Each of 6-O-phosphono-D-glucono-1,5-lactone, D-gluconic acid is used to produce 6-phospho-D-gluconic acid.
- L-alanine is used to produce L-tyrosine, L-valine, pyruvic acid.
- L-histidinol phosphate is used to produce L-histidinol.
- L-aspartic acid is used to produce (N(omega)-L-arginino)succinic acid, 4-phospho-L-aspartic acid, L-asparagine, L-glutamic acid, SAICAR, adenosine 5'-monophosphate, beta-alanine.
- L-serine is used to produce 3-hydroxypyruvic acid, D-glyceraldehyde 3-phosphate, L-tryptophan, glycine.
- putrescine is used to produce L-ornithine.
- L-isoleucine is used to produce C00671, ammonia.
- L-asparagine is used to produce ATP, L-aspartic acid, ammonia.
- IMP is used to produce 5'-xanthylic acid [PMID 7903306].
- L-proline is used to produce C03912, hydroquinone.
- L-glutamic 5-semialdehyde is used to produce 2-oxoglutaric acid, L-ornithine [PMID 1737786].
- 2-isopropylmaleic acid is used to produce 3-Isopropylmalate, alpha-Isopropylmalate.
- L-phenylalanine is used to produce ammonia, keto-phenylpyruvic acid.
- 5'-deoxyadenosine is used to produce S-adenosyl-L-methionine, coproporphyrinogen III.
- chorismic acid is used to produce L-glutamic acid, anthranilic acid, pyruvic acid.
- D-ribulose 5-phosphate is used to produce Ribose 5-phosphate.
- D-Mannose 6-phosphate is used to produce beta-D-fructofuranose 6-phosphate.
- porphobilinogen is used to produce ammonia, preuroporphyrinogen [PMID 7354069, 12773194]; 5-aminolevulinic acid.
- 2-trans,6-trans-farnesyl diphosphate is used to produce presqualene diphosphate [PMID 10896663]; 2-trans,6-trans,10-trans-geranylgeranyl diphosphate, all-trans-hexaprenyl diphosphate, dehydrodolichyl diphosphate; heme o [PMID 8078902, 9177788].
- tetrahydropteroyltri-L-glutamic acid is used to produce 5-methyltetrahydropteroyltri-L-glutamic acid, L-homocysteine.
- L-cystathionine is used to produce ammonia [PMID 10212249, 19261609]; L-homocysteine, pyruvic acid.
- hydrogen donor is used to produce acceptor, succinic acid.
- all-trans-hexaprenyl diphosphate is used to produce  Nonaprenyl-4-hydroxybenzoate, 2-trans,6-trans,10-trans-geranylgeranyl diphosphate, 2-trans,6-trans-farnesyl diphosphate, isopentenyl diphosphate.
- N-Acetyl-L-glutamate is used to produce L-glutamic acid, N-acetyl-L-gamma-glutamyl phosphate, acetyl-CoA.
- 5-aminolevulinic acid is used to produce porphobilinogen [PMID 7354072, 10706561, 11032836, 11032841, 15381398].
- L-homocysteine is used to produce (6S)-5,6,7,8-tetrahydrofolic acid, L-cystathionine, L-methionine, S-adenosyl-L-homocysteine, tetrahydropteroyltri-L-glutamic acid.
- hydroquinone is used to produce 1,4-benzoquinone, L-proline, succinic acid.
- 5-methyltetrahydropteroyltri-L-glutamic acid is used to produce L-methionine, tetrahydropteroyltri-L-glutamic acid.
- Heme is used to produce iron(2+), protoporphyrin; heme o [PMID 8078902, 9177788].
- alpha-D-glucose 6-phosphate is used to produce ATP, alpha-D-glucose, alpha-D-glucose 1-phosphate, beta-D-glucose 6-phosphate.
- carbamoyl phosphate is used to produce L-citrulline [PMID 6372096, 11237854].
- (R)-mevalonic acid is used to produce (3S)-3-hydroxy-3-methylglutaryl-CoA.
- beta-D-glucose 6-phosphate is used to produce 6-O-phosphono-D-glucono-1,5-lactone, alpha-D-glucose 6-phosphate, beta-D-glucose.
- obtusifoliol is used to produce 4alpha-methyl-5alpha-ergosta-8,14,24(28)-trien-3beta-ol, formic acid.
- Ribose 5-phosphate is used to produce 1-deoxy-1-iminoerythritol 4-phosphate, D-glyceraldehyde 3-phosphate, D-ribulose 5-phosphate, sedoheptulose 7-phosphate.
- IDP is used to produce ITP, coenzyme A, oxaloacetic acid, succinic acid.
- transfer RNA is used to produce tRNA containing 6-isopentenyladenosine.
- L-tyrosine is used to produce (4-hydroxyphenyl)pyruvic acid, L-alanine, L-glutamic acid.
- L-allysine is used to produce L-2-Aminoadipate, L-saccharopine.
- alpha-D-glucose is used to produce adenosine 5'-monophosphate, beta-D-glucose; alpha-D-glucose 6-phosphate [PMID 1871135, 7150652, 8325892, 8786021, 9493266, 11780755].
- 3-Dehydroquinate is used to produce 3-Dehydroshikimate, 7-phospho-2-dehydro-3-deoxy-D-arabino-heptonic acid.
- fumaric acid is used to produce (N(omega)-L-arginino)succinic acid, 1,4-benzoquinone, SAICAR, acceptor, succinic acid.
- L-lysine is used to produce L-saccharopine.
- sirohydrochlorin is used to produce precorrin-2.
- L-glutamine is used to produce 2-formamido-N(1)-(5-phospho-D-ribosyl)acetamidine, AICA ribonucleotide, D-erythro-1-(imidazol-4-yl)glycerol 3-phosphate, L-asparagine, L-glutamic acid, adenosine 5'-monophosphate, anthranilic acid, pyruvic acid.
- Each of 3-hexaprenyl-4,5-dihydroxybenzoic acid, 3,4-dihydroxy-5-polyprenylbenzoate is used to produce 3-Polyprenyl-4-hydroxy-5-methoxybenzoate, 3-hexaprenyl-4-hydroxy-5-methoxybenzoic acid, S-adenosyl-L-homocysteine.
- xanthosine is used to produce 9H-xanthine, Xanthine, alpha-D-ribose 1-phosphate.
- all-trans-nonaprenyl diphosphate is used to produce  Nonaprenyl-4-hydroxybenzoate.
- 7-phospho-2-dehydro-3-deoxy-D-arabino-heptonic acid is used to produce 3-Dehydroquinate, D-erythrose 4-phosphate, phosphoenolpyruvic acid.
- 1D-myo-inositol 3-phosphate is used to produce myo-inositol [PMID 17068342].
- Indoleglycerol phosphate is used to produce 1-(2-carboxyphenylamino)-1-deoxy-D-ribulose 5-phosphate, D-glyceraldehyde 3-phosphate, L-tryptophan.
- 1-(5-phospho-beta-D-ribosyl)-5-[(5-phospho-beta-D-ribosylamino)methylideneamino]imidazole-4-carboxamide is used to produce 5-[(5-phospho-1-deoxy-D-ribulos-1-ylimino)methylamino]-1-(5-phospho-beta-D-ribosyl)imidazole-4-carboxamide.
- SAICAR is used to produce 5-amino-1-(5-phospho-D-ribosyl)imidazole-4-carboxylic acid, ATP, L-aspartic acid, fumaric acid; AICA ribonucleotide [PMID 8366112, 10958654, 18388293].
- N(1)-(5-phospho-D-ribosyl)glycinamide is used to produce 5-phospho-beta-D-ribosylamine, ATP, N-(N-formylglycyl)-5-O-phosphono-beta-D-ribofuranosylamine, glycine; (6S)-5,6,7,8-tetrahydrofolic acid [PMID 2147474, 11381136, 12450384, 18388293].
- pyrroloquinoline quinol is used to produce pyrroloquinoline quinone, shikimic acid.
- 1-(5-phospho-beta-D-ribosyl)-5'-AMP is used to produce 1-(5-phospho-beta-D-ribosyl)-5-[(5-phospho-beta-D-ribosylamino)methylideneamino]imidazole-4-carboxamide.
- 5-formamido-1-(5-phospho-D-ribosyl)imidazole-4-carboxamide is used to produce 10-formyltetrahydrofolic acid, AICA ribonucleotide, ATP, formic acid.
- AICA ribonucleotide is used to produce (6S)-5,6,7,8-tetrahydrofolic acid, 5-formamido-1-(5-phospho-D-ribosyl)imidazole-4-carboxamide [PMID 8567683, 11096114, 18388293]; SAICAR.
- (2S)-2-hydroxy-2-methyl-3-oxobutanoic acid is used to produce  2-Oxo-3-hydroxyisovalerate.
- 2-formamido-N(1)-(5-phospho-D-ribosyl)acetamidine is used to produce 5-amino-1-(5-phospho-beta-D-ribosyl)imidazole, ATP, L-glutamine, N-(N-formylglycyl)-5-O-phosphono-beta-D-ribofuranosylamine.